EC 1.14.14.24: vitamin D 25-hydroxylase (BRENDA)
Reaction: calciol + O2 + [reduced NADPH-hemoprotein reductase] = calcidiol + [oxidized NADPH-hemoprotein reductase] + H2O
Class: Oxidoreductases > Acting on paired donors, with incorporation or reduction of molecular oxygen > With reduced flavin or flavoprotein as one donor, and incorporation of one atom of oxygen into the other donor
Synonyms: CYP2R1, CYP24A1, CYP2C11, CYP2D25, CYP2J3, CYP2R1, CYPIIJ3, Cytochrome P450 2C11, cytochrome P450 2J2, Cytochrome P450 2J3, cytochrome P450 2R1, VDH, vitamin D 25-hydroxylase, vitamin D-25-hydroxylase, vitamin D2 25-hydroxylase, vitamin D3 25-hydroxylase, vitamin D3 hydroxylase
KEGG pathways: Biosynthesis of secondary metabolites; Steroid biosynthesis
BRENDA pathways: vitamin D3 metabolism
MetaCyc pathways: vitamin D3 biosynthesis

Rahmaniyan, M.; Patrick, K.; Bell, N.H. Characterization of recombinant CYP2C11: a vitamin D 25-hydroxylase and 24-hydroxylase (2005), Am. J. Physiol. Endocrinol. Metab., 288, E753-E760.
Organisms: Rattus norvegicus
Protein: Cyp2c11 (P08683) (male-specific hepatic microsomal vitamin D 25-hydroxlase CYP2C11)
Substrates and products: 1alpha,25-dihydroxyvitamin D2 + O2 + [reduced NADPH-hemoprotein reductase] + H+ -> 1alpha,25,26-trihydroxyvitamin D2 + [oxidized NADPHhemoprotein reductase] + H2O; 1alpha,25-dihydroxyvitamin D3 + O2 + [reduced NADPH-hemoprotein reductase] + H+ -> 1alpha,25,26-trihydroxyvitamin D3 + [oxidized NADPH-hemoprotein reductase] + H2O; 1alpha-hydroxyvitamin D2 + O2 + NADPH + H+ -> 1alpha,25-dihydroxyvitamin D2 + NADP+ + H2O; 1alpha-hydroxyvitamin D3 + O2 + NADPH + H+ -> 1alpha,25-dihydroxyvitamin D3 + NADP+ + H2O; the descending order of 25-hydroxylation by CYP2C11 is 1-hydroxyvitamin D3, 1-hydroxyvitamin D2, vitamin D, vitamin D3. 24-Hydroxylation of 1alpha-hydroxyvitamin D3 is very low and does not occur with 1-alpha-hydroxyvitamin D2; vitamin D2 + O2 + NADPH + H+ -> 25-hydroxyvitamin D2 + NADP+ + H2O; vitamin D3 + O2 + NADPH + H+ -> 25-hydroxyvitamin D3 + NADP+ + H2O
KM: 0.0026 mM for 1alpha-hydroxyvitamin D3 (pH 7.4, 37°C, 25-hydroxylation); 0.0042 mM for 1alpha-hydroxyvitamin D2 (pH 7.4, 37°C, 24-hydroxylation); 0.0051 mM for 1alpha-hydroxyvitamin D3 (pH 7.4, 37°C, 26-hydroxylation); 0.0058 mM for 1alpha-hydroxyvitamin D3 (pH 7.4, 37°C, 24-hydroxylation); 0.018 mM for 1alpha-hydroxyvitamin D2 (pH 7.4, 37°C, 25-hydroxylation); 0.018 mM for 1alpha-hydroxyvitamin D2 (pH 7.4, 37°C, 26-hydroxylation)
Function: physiological function (in male rats, hypophysectomy reduces body weight by 40% and liver weight by 50%. 25-Hydroxylase activity is reduced by 64%, 24-hydroxylase activity is reduced by 52%, and hepatic microsomal CYP2C11 mRNA is decreased by 73% compared with the values of sham-operated animals)
Expression: down-regulated (in male rats, hepatic microsomal CYP2C11 mRNA is decreased by 73% upon hypophysectomy)
Localisation: microsome
Source tissue: liver
Cloning: expression in insect cells
Names used: CYP2C11; Cytochrome P450 2C11

Postlind, H.; Axen, E.; Bergman, T.; Wikvall, K. Cloning, structure, and expression of a cDNA encoding vitamin D3 25-hydroxylase (1997), Biochem. Biophys. Res. Commun., 241, 491-497.
Organisms: Sus scrofa
Substrates and products: vitamin D3 + O2 + NADPH + H+ -> 25-hydroxyvitamin D3 + NADP+ + H2O
Source tissue: kidney (significantly higher expression in liver than in kidney); liver (significantly higher expression in liver than in kidney)
Subunits: x * 56374, calculated, x * 50500, SDS-PAGE
Molecular weight: 50500 Da (x * 56374, calculated, x * 50500, SDS-PAGE); 56374 Da (x * 56374, calculated, x * 50500, SDS-PAGE)
Cloning: transfection into COS-M6 cell

Hosseinpour, F.; Hidestrand, M.; Ingelman-Sundberg, M.; Wikvall, K. The importance of residues in substrate recognition site 3 for the catalytic function of CYP2D25 (vitamin D 25-hydroxylase) (2001), Biochem. Biophys. Res. Commun., 288, 1059-1063.
Organisms: Sus scrofa
Substrates and products: 1alpha-hydroxyvitamin D3 + O2 + NADPH + H+ -> 1alpha,25-dihydroxy-vitamin D3 + NADP+ + H2O; bufuralol + O2 + NADPH + H+ -> 1'-hydroxybufuralol + NADP+ + H2O; tolterodine + O2 + NADPH + H+ -> ? + NADP+ + H2O; vitamin D3 + O2 + NADPH + H+ -> 25-hydroxyvitamin D3 + NADP+ + H2O
KM: 0.001 mM for bufuralol (pH 7.4, 37°C, mutant A241G/L243V/F244L/P245R/R246F); 0.0014 mM for bufuralol (pH 7.4, 37°C, wild-type)
Localisation: microsome
Variants: A241G/L243V/F244L/P245R/R246F (mutation in substrate recognition site 3, to the equivalent residues in CYP2D6, an enzyme not active in 25-hydroxylation. The 25-hydroxylase activity of the mutant is completely lost whereas the activity toward tolterodine remains virtually unaffected)
Cloning: expression in Escherichia coli
Names used: CYP2D25

Shinkyo, R.; Sakaki, T.; Kamakura, M.; Ohta, M.; Inouye, K. Metabolism of vitamin D by human microsomal CYP2R1 (2004), Biochem. Biophys. Res. Commun., 324, 451-457.
Organisms: Homo sapiens
Substrates and products: 1alpha-hydroxy-vitamin D2 + O2 + [reduced NADPH-hemoprotein reductase] + H+ -> 1alpha,25-dihydroxy-vitamin D2 + [oxidized NADPH-hemoprotein reductase] + H2O; 1alpha-hydroxy-vitamin D3 + O2 + [reduced NADPH-hemoprotein reductase] + H+ -> 1alpha,25-dihydroxy-vitamin D3 + [oxidized NADPH-hemoprotein reductase] + H2O; CYP2R1 shows no detectable 1alpha-hydroxylation activity; vitamin D2 + O2 + NADPH + H+ -> 25-hydroxy-vitamin D2 + NADP+ + H2O; vitamin D3 + O2 + NADPH + H+ -> 25-hydroxy-vitamin D3 + NADP+ + H2O
Cofactors: heme (addition of NAD+ in presence of 1alpha-hydroxy-vitamin D2 to CYP2R1 induces a typical type I spectrum, indicating a change of the heme iron of CYP2R1 from a low-spin state to a high-spin state)
Metals and ions: Iron (addition of NAD+ in presence of 1alpha-hydroxy-vitamin D2 to CYP2R1 induces a typical type I spectrum, indicating a change of the heme iron of CYP2R1 from a low-spin state to a high-spin state)
KM: 0.00045 mM for vitamin D2 (pH 7.4, 37°C)
kcat: 0.017 s-1 for vitamin D2 (pH 7.4, 37°C)
Localisation: microsome
Cloning: expression in Saccharomyces cerevisiae
Names used: CYP2R1

Fujii, Y.; Kabumoto, H.; Nishimura, K.; Fujii, T.; Yanai, S.; Takeda, K.; Tamura, N.; Arisawa, A.; Tamura, T. Purification, characterization, and directed evolution study of a vitamin D3 hydroxylase from Pseudonocardia autotrophica (2009), Biochem. Biophys. Res. Commun., 385, 170-175.
Organisms: Pseudonocardia autotrophica, Pseudonocardia autotrophica NBRC 12743
Protein: vdh (C4B644) [Pseudonocardia autotrophica, Pseudonocardia autotrophica NBRC 12743]
Substrates and products: vitamin D3 + O2 + NADPH + H+ -> 1alpha, 25-dihydroxy-vitamin D3 + NADP+ + H2O (product: major products are 25-hydroxy-vitamin D3 and 1alpha, 25-dihydroxy-vitamin D3, plus minor amounts of 26-hydroxy-vitamin D3) [Pseudonocardia autotrophica, Pseudonocardia autotrophica NBRC 12743]; vitamin D3 + O2 + NADPH + H+ -> 25-hydroxy-vitamin D3 + NADP+ + H2O (product: major products are 25-hydroxy-vitamin D3 and 1alpha, 25-dihydroxy-vitamin D3, plus minor amounts of 26-hydroxy-vitamin D3. Data indicate that Vdh first hydroxylates the C-25 position of vitamion D3 and subsequently hydroxylates the C1alpha position of 25-hydroxy-vitamin D3) [Pseudonocardia autotrophica, Pseudonocardia autotrophica NBRC 12743]
Activators (+): KCl (or NaCl, required. Optimum concentration 100 mM) [Pseudonocardia autotrophica]; NaCl (or KCl, required. Optimum concentration 100 mM) [Pseudonocardia autotrophica]; partially methylated beta-cyclodextrin (activity increases approximately 10fold when partially methylated beta-cyclodextrin is present in the reaction at a final concentration of 0.05%) [Pseudonocardia autotrophica]
KM: 0.0071 mM for 25-hydroxy-vitamin D3 (30°C, pH not specified in the publication) [Pseudonocardia autotrophica]; 0.0135 mM for vitamin D3 (30°C, pH not specified in the publication) [Pseudonocardia autotrophica]; 0.032 mM for vitamin D3 (mutant T70R/V156L/E216M/E384R, 30°C, pH not specified in the publication) [Pseudonocardia autotrophica]
Variants: E216A (2- to 3fold increase in hydroxylase activity) [Pseudonocardia autotrophica]; E384R (2- to 3fold increase in hydroxylase activity) [Pseudonocardia autotrophica]; T70R (2- to 3fold increase in hydroxylase activity) [Pseudonocardia autotrophica]; T70R/V156L/E216M/E384R (21fold increase in hydroxylase activity) [Pseudonocardia autotrophica]; T70R/V156S/E216A/E384R (7.9fold increase in hydroxylase activity) [Pseudonocardia autotrophica]; V156S (2- to 3fold increase in hydroxylase activity) [Pseudonocardia autotrophica]
Subunits: x * 44368, calculated [Pseudonocardia autotrophica]
Molecular weight: 44368 Da (x * 44368, calculated) [Pseudonocardia autotrophica]
pH optimum: 7.5-8 [Pseudonocardia autotrophica]
Temperature optimum: 30 °C [Pseudonocardia autotrophica]
Cloning: expression in Escherichia coli [Pseudonocardia autotrophica]
Names used: VDH [Pseudonocardia autotrophica]; vitamin D3 hydroxylase [Pseudonocardia autotrophica]

Saarem, K.; Pedersen, J.I. 25-Hydroxylation of 1 alpha-hydroxyvitamin D-3 in rat and human liver (1985), Biochim. Biophys. Acta, 840, 117-126.
Organisms: Rattus norvegicus
Substrates and products: vitamin D3 + O2 + NADPH + H+ -> 25-hydroxyvitamin D3 + NADP+ + H2O
Activators (+): bovine serum albumin (stimulation); stimulation by addition of cytosolic protein, which remains after boiling the cytosolic protein
KM: 0.02 mM for vitamin D3 (mitochondrial enzyme, pH not specified in the publication, temperature not specified in the publication)
Localisation: microsome; mitochondrion (heavy mitochondrial fraction); mitochondrion (heavy mitochondrial fraction, highest activity found); no activity in cytosol or nucleus; nucleus
Source tissue: liver

Axen, E. Purification from pig kidney of a microsomal cytochrome P450 catalyzing 1 alpha-hydroxylation of 25-hydroxyvitamin D3 (1995), FEBS Lett., 375, 277-279.
Organisms: Sus scrofa
Substrates and products: 1alpha-hydroxyvitamin D3 + O2 + NADPH + H+ -> 1alpha,25-dihydroxyvitamin D3 + NADP+ + H2O; vitamin D3 + O2 + NADPH + H+ -> 25-hydroxyvitamin D3 + NADP+ + H2O (product: plus some 26-hydroxyvitamin D3)
Cofactors: cytochrome P450 (specific cytochrome P, content of 10.7 nmol/mg of protein)
Localisation: microsome
Source tissue: kidney
Subunits: x * 52500, SDS-PAGE
Molecular weight: 52500 Da (x * 52500, SDS-PAGE)

Masumoto, O.; Ohyama, Y.; Okuda, K. Purification and characterization of vitamin D 25-hydroxylase from rat liver mitochondria (1988), J. Biol. Chem., 263, 14256-14260.
Organisms: Rattus norvegicus
Substrates and products: 1alpha-hydroxycholecalciferol + O2 + NADPH + H+ -> 1alpha,25-dihydroxycholecalciferol + NADP+ + H2O; cholecalciferol + O2 + NADPH + H+ -> 25-hydroxycholecalciferol + NADP+ + H2O (at about 20% of the rate with 1alpha-hydroxycholecalciferol); no substrates: benzphetamine, 7-ethoxycoumarin, and benzo[a]pyrene
Cofactors: cytochrome P450; activity is completely lost when the electron-transferring system is replaced by that of microsomes, i.e. NADPH-cytochrome P-450 reductase purified from rat liver microsomes. The omission of cytochrome P-450, adrenodoxin, or NADPH-adrenodoxin reductase results in complete loss of enzyme activity; NADPH
Inhibitors (-): Metyrapone (slight inhibition); not inhibitory: aminoglutethimide. The enzyme activity was markedly inhibited in an atmosphere of CO:Os:Nz, 40:20:40
KM: 0.054 mM for 1alpha-hydroxycholecalciferol (pH 7.4, 37°C)
kcat: 0.063 s-1 for 1alpha-hydroxycholecalciferol (pH 7.4, 37°C)
Localisation: mitochondrion
Source tissue: liver
Subunits: x * 52500, SDS-PAGE
Molecular weight: 52500 Da (x * 52500, SDS-PAGE)

Cheng, J.B.; Motola, D.L.; Mangelsdorf, D.J.; Russell, D.W. De-orphanization of cytochrome P450 2R1: a microsomal vitamin D 25-hydroxilase (2003), J. Biol. Chem., 278, 38084-38093.
Organisms: Mus musculus
Protein: Cyp2r1 (Q6VVW9)
Substrates and products: vitamin D3 + O2 + NADPH + H+ -> 25-hydroxyvitamin D3 + NADP+ + H2O
Function: physiological function (expression of CYP2R1 in HEK 293 cells leads to the transcriptional activation of the vitamin D receptor when either vitamin D2 or D3 is added to the medium. Co-expression of CYP2R1 with vitamin D 1-hydroxylase CYP27B1 elicits additive activation of vitamin D3, whereas co-expression with vitamin D 24-hydroxylase CYP24A1 causes inactivation)
Localisation: microsome
Source tissue: liver (CYP2R1 mRNA is abundant in the liver and testis); testis (CYP2R1 mRNA is abundant in the liver and testis)
Cloning: expression in HEK 293 cell
Names used: CYP2R1; cytochrome P450 2R1

Yamasaki, T.; Izumi, S.; Ide, H.; Ohyama, Y. Identification of a novel rat microsomal vitamin D3 25-hydroxylase (2004), J. Biol. Chem., 279, 22848-22856.
Organisms: Rattus norvegicus
Protein: Cyp2j3 (P51590)
Substrates and products: 1alpha-hydroxyvitamin D3 + O2 + NADPH + H+ -> 1alpha,25-dihydroxyvitamin D3 + NADP+ + H2O; no substrate: testosterone; vitamin D3 + O2 + NADPH + H+ -> 25-hydroxyvitamin D3 + NADP+ + H2O
Cofactors: cytochrome P450
Inhibitors (-): Emulgen 911 (strong reversible inhibition); Triton X-100 (strong reversible inhibition)
KM: 0.0006 mM for 1alpha-hydroxyvitamin D3 (pH 7.7, 37°C); 0.00079 mM for vitamin D3 (pH 7.7, 37°C)
kcat: 3.3 s-1 for vitamin D3 (pH 7.7, 37°C); 22 s-1 for 1alpha-hydroxyvitamin D3 (pH 7.7, 37°C)
Specific activity: 6400 µmol/min/mg (pH 7.7, 37°C)
Expression: CYP2J3 mRNA is is expressed at a level similar to that of CYP27A1 without marked sexual dimorphism
Localisation: microsome
Source tissue: heart (low expression); kidney (low expression); liver
Subunits: x * 50000-60000, SDS-PAGE
Cloning: expression in Escherichia coli
Names used: CYP2J3; Cytochrome P450 2J3

Kaufmann, M.; Prosser, D.E.; Jones, G. Bioengineering anabolic vitamin D-25-hydroxylase activity into the human vitamin D catabolic enzyme, cytochrome P450 CYP24A1, by a V391L mutation (2011), J. Biol. Chem., 286, 28729-28737.
Organisms: Homo sapiens
Protein: CYP24A1 (Q07973)
Variants: A326G (about 90% loss of activity with all substrates tested); V391L (mutation converts the enzyme from a catabolic 1alpha,25-dihydroxyvitamin D3-24-hydroxylase into an anabolic 1alpha-hydroxy-vitamin-D3-25-hydroxylase, which forms the hormone, 1alpha,25-dihydroxyvitamin D3. Mutant enzyme retains its basal ability to catabolize 1alpha,25-dihydroxyvitamin D3 via C24 hydroxylation, and can also produce calcitroic acid); V391L/A326G (mutant enzyme continues to form 1alpha,25-dihydroxyvitamin D3 from 1alpha-hydroxyvitamin D3, but this initial product is diverted via the C23 hydroxylation pathway into the 26,23-lactone. About 40-60% of wild-type activity)
Crystal structure: homology modeling. The relative position of Val391 in the beta3a-strand of a homology model and the crystal structure of rat CYP24A1 are consistent with hydrophobic contact of Val391 and the substrate side chain near C21
Names used: CYP24A1; vitamin D-25-hydroxylase

Strushkevich, N.; Usanov, S.A.; Plotnikov, A.N.; Jones, G.; Park, H.W. Structural analysis of CYP2R1 in complex with vitamin D3 (2008), J. Mol. Biol., 380, 95-106.
Organisms: Homo sapiens
Protein: CYP2R1 (Q6VVX0)
Substrates and products: 1alpha-hydroxyvitamin D2 + O2 + NADPH + H+ -> 1alpha,25-dihydroxyvitamin D2 + NADP+ + H2O; 1alpha-hydroxyvitamin D3 + O2 + NADPH + H+ -> 1alpha,25-dihydroxyvitamin D3 + NADP+ + H2O; no substrates: 25-hydroxyvitamin D3, cholesterol, 7-dehydrocholesterol; vitamin D3 + O2 + NADPH + H+ -> 25-hydroxyvitamin D3 + NADP+ + H2O
KM: 0.0044 mM for vitamin D3 (pH 7.4, 37°C); 0.0113 mM for 1alpha-hydroxyvitamin D3 (pH 7.4, 37°C); 0.0158 mM for 1alpha-hydroxyvitamin D2 (pH 7.4, 37°C)
kcat: 0.0075 s-1 for 1alpha-hydroxyvitamin D3 (pH 7.4, 37°C); 0.008 s-1 for vitamin D3 (pH 7.4, 37°C); 0.02 s-1 for 1alpha-hydroxyvitamin D2 (pH 7.4, 37°C)
Crystal structure: in complex with vitamin D3, to 1.0 A resolution. The CYP2R1 structure adopts a closed conformation with the substrate access channel being covered by the ordered B'-helix and slightly opened to the surface, which defines the substrate entrance point. The active site is lined by conserved, mostly hydrophobic residues. Vitamin D3 is bound in an elongated conformation with the aliphatic side-chain pointing toward the heme. The structure reveals the secosteroid binding mode in an extended active site
Cloning: expresion in Escherichia coli

Cheng, J.B.; Levine, M.A.; Bell, N.H.; Mangelsdorf, D.J.; Russell, D.W. Genetic evidence that the human CYP2R1 enzyme is a key vitamin D 25-hydroxylase (2004), Proc. Natl. Acad. Sci. USA, 101, 7711-7715.
Organisms: Homo sapiens
Localisation: microsome
Source tissue: liver
Variants: L99P (mutation identified in a patient with low circulating levels of 25-hydroxyvitamin D and classic symptoms of vitamin D deficiency. This individual is homozygous for a transition mutation in exon 2 of the CYP2R1 gene on chromosome 11p15.2, leading to the substitution of a proline for an evolutionarily conserved leucine and eliminating vitamin D 25-hydroxylase enzyme activity)
Application: medicine (mutation L99P has been identified in a patient with low circulating levels of 25-hydroxyvitamin D and classic symptoms of vitamin D deficiency. This individual is homozygous for a transition mutation in exon 2 of the CYP2R1 gene on chromosome 11p15.2, leading to the substitution of a proline for an evolutionarily conserved leucine and eliminating vitamin D 25-hydroxylase enzyme activity)
Names used: CYP2R1

Wang, Y.; Marling, S.J.; Zhu, J.G.; Severson, K.S.; DeLuca, H.F. Development of experimental autoimmune encephalomyelitis (EAE) in mice requires vitamin D and the vitamin D receptor (2012), Proc. Natl. Acad. Sci. USA, 109, 8501-8504.
Organisms: Mus musculus
Function: physiological function (the absence of either of the two key hydroxylases, i.e., 25-hydroxylase and 1alpha-hydroxylase, neither inhibits nor enhances the development of experimental autoimmune encephalomyelitis in a mice model)
Application: medicine (experimental autoimmune encephalomyelitis development is markedly suppressed in mice lacking the vitamin D receptor and partially suppressed in vitamin D-insufficient mice. The absence of either of the two key hydroxylases, i.e., 25-hydroxylase and 1alpha-hydroxylase, neither inhibits nor enhances the development of experimental autoimmune encephalomyelitis)

Aiba, I.; Yamasaki, T.; Shinki, T.; Izumi, S.; Yamamoto, K.; Yamada, S.; Terato, H.; Ide, H.; Ohyama, Y. Characterization of rat and human CYP2J enzymes as Vitamin D 25-hydroxylases (2006), Steroids, 71, 849-856.
Organisms: Homo sapiens, Rattus norvegicus
Protein: CYP2J2 (P51589) [Homo sapiens]; Cyp2j3 (P51590) [Rattus norvegicus]
Substrates and products: 1alpha-hydroxyvitamin D3 + O2 + NADPH + H+ -> 1alpha,25-dihydroxyvitamin D3 + NADP+ + H2O [Rattus norvegicus, Homo sapiens]; 25-hydroxyvitamin D3 + O2 + NADPH + H+ -> 1alpha,25-dihydroxyitamin D3 + NADP+ + H2O (product: additional product: 24,25-dihydroxyvitamin D3) [Homo sapiens]; ebastin + O2 + NADPH + H+ -> ? + NADP+ + H2O (histamine H1-recepter antagonist) [Rattus norvegicus]; vitamin D2 + O2 + NADPH + H+ -> 25-hydroxyvitamin D2 + NADP+ + H2O [Rattus norvegicus, Homo sapiens]; vitamin D3 + O2 + NADPH + H+ -> 25-hydroxyvitamin D3 + NADP+ + H2O [Rattus norvegicus, Homo sapiens]
Cofactors: NADPH [Rattus norvegicus, Homo sapiens]
KM: 0.002 mM for vitamin D2 (pH 7.7, 37°C) [Homo sapiens]; 0.0044 mM for 1alpha-hydroxyvitamin D3 (pH 7.7, 37°C) [Homo sapiens]; 0.0077 mM for vitamin D3 (pH 7.7, 37°C) [Homo sapiens]
kcat: 0.0015 s-1 for vitamin D3 (pH 7.7, 37°C) [Homo sapiens]; 0.0027 s-1 for vitamin D2 (pH 7.7, 37°C) [Homo sapiens]; 0.014 s-1 for vitamin D2 (pH 7.7, 37°C) [Rattus norvegicus]; 0.017 s-1 for vitamin D3 (pH 7.7, 37°C) [Rattus norvegicus]; 0.037 s-1 for 1alpha-hydroxyvitamin D3 (pH 7.7, 37°C) [Homo sapiens]; 0.367 s-1 for 1alpha-hydroxyvitamin D3 (pH 7.7, 37°C) [Rattus norvegicus]
Cloning: expression in Escherichia coli [Rattus norvegicus, Homo sapiens]
Names used: CYPIIJ3 [Rattus norvegicus]; cytochrome P450 2J2 [Homo sapiens]; Cytochrome P450 2J3 [Rattus norvegicus]

Urbschat, A.; Paulus, P.; von Quernheim, Q.F.; Brueck, P.; Badenhoop, K.; Zeuzem, S.; Ramos-Lopez, E. Vitamin D hydroxylases CYP2R1, CYP27B1 and CYP24A1 in renal cell carcinoma (2013), Eur. J. Clin. Invest., 43, 1282-1290.
Organisms: Homo sapiens
Protein: CYP2R1 (Q6VVX0)
Expression: up-regulated (genes CYP2R1 encoding vitamin D 25-hydroxylase, CYP27B1 encoding 25-hydroxyvitamin D-1 alpha hydroxylase and CYP24A1 encoding 1,25-dihydroxyvitamin D(3) 24-hydroxylase are upregulated in clear cell renal cell carcinomas compared with normal tissue. CYP24A1 displays a significantly higher expression in tumours than CYP27B1 and CYP2R1, whereas no differences in the expression of these genes are found in healthy renal tissue)
Application: medicine (genes CYP2R1 encoding vitamin D 25-hydroxylase, CYP27B1 encoding 25-hydroxyvitamin D-1 alpha hydroxylase and CYP24A1 encoding 1,25-dihydroxyvitamin D(3) 24-hydroxylase are upregulated in clear cell renal cell carcinomas compared with normal tissue. CYP24A1 displays a significantly higher expression in tumours than CYP27B1 and CYP2R1, whereas no differences in the expression of these genes are found in healthy renal tissue. Gene expression of CYP2R1, CYP27B1 and CYP24A does not differ between pathological classifications)

Foresta, C.; Strapazzon, G.; De Toni, L.; Perilli, L.; Di Mambro, A.; Muciaccia, B.; Sartori, L.; Selice, R. Bone mineral density and testicular failure: evidence for a role of vitamin D 25-hydroxylase in human testis (2011), J. Clin. Endocrinol. Metab., 96, E646-E652.
Organisms: Homo sapiens
Protein: CYP2R1 (Q6VVX0)
Source tissue: testis
Application: medicine (testis samples from patients with hypospermatogenesis and Sertoli-cell-only syndrome show a lower gene and protein expression of isoform CYP2R1 and a colocalization with INSL-3, a Leydig cell marker. In all testiculopathic patients 25-hydroxyvitamin D levels are significantly lower and parathyroid hormone levels higher compared to controls. Testiculopathic patients show osteopenia and osteoporosis despite normal testosterone levels compared with controls both with increased bone-marker levels and altered dual-energy X-ray absorptiometry in the femoral neck and lumbar spine)
Names used: CYP2R1

Nissen, J.; Vogel, U.; Ravn-Haren, G.; Andersen, E.W.; Madsen, K.H.; Nex?, B.A.; Andersen, R.; Mejborn, H.; Bjerrum, P.J.; Rasmussen, L.B.; Wulf, H.C. Common variants in CYP2R1 and GC genes are both determinants of serum 25-hydroxyvitamin D concentrations after UVB irradiation and after consumption of vitamin D3-fortified bread and milk during winter in Denmark (2015), Am. J. Clin. Nutr., 101, 218-227.
Organisms: Homo sapiens
Protein: CYP2R1 (Q6VVX0)
Function: malfunction (compared with noncarriers, carriers of 4 risk alleles of rs10741657 have lowest concentrations and smallest increases in 25-hydroxy-vitamin D concentrations after 4 UVB treatments and largest decreases in 25-hydroxy-vitamin D concentrations after 6-months of consumption of vitamin D3fortified bread and milk. Common genetic variants rs10741657 and rs10766197 in vitamin D25-hydroxylase (CYP2R1) predict 25-hydroxy-vitamin D concentrations)
Names used: CYP2R1

Yasuda, K.; Endo, M.; Ikushiro, S.; Kamakura, M.; Ohta, M.; Sakaki, T. UV-dependent production of 25-hydroxyvitamin D2 in the recombinant yeast cells expressing human CYP2R1 (2013), Biochem. Biophys. Res. Commun., 434, 311-315.
Organisms: Homo sapiens
Protein: CYP2R1 (Q6VVX0) (gene CYP2R1)
Natural substrates and products: calciferol + O2 + [reduced NADPH-hemoprotein reductase] -> 25-hydroxy-vitamin D2 + [oxidized NADPH-hemoprotein reductase] + H2O (enzyme CYP2R1 hydroxylates vitamin D2 at position C-25 position); calciol + O2 + [reduced NADPH-hemoprotein reductase] -> calcidiol + [oxidized NADPH-hemoprotein reductase] + H2O (enzyme CYP2R1 hydroxylates vitamin D3 at position C-25 position)
Substrates and products: calciferol + O2 + [reduced NADPH-hemoprotein reductase] -> 25-hydroxyergocalciferol + [oxidized NADPH-hemoprotein reductase] + H2O (enzyme CYP2R1 hydroxylates vitamin D2 at position C-25 position)
Cofactors: heme; NADPH
Function: physiological function (CYP2R1 is a physiologically important vitamin D 25-hydroxylase. Vitamin D3 is initially converted to 25(OH)D3 in the liver, and then 25(OH)D 3 is converted to a functionally active form, namely 1alpha,25(OH)2D3, in the kidney. 1alpha,25(OH)2D3 plays essential roles in calcium and phosphate homeostasis, cell differentiation and immunology. Metabolic activation of vitamin D3 is performed by the hepatic vitamin D3 25-hydroxylase microsomal CYP2R1, and mitochondrial 1alpha-hydroxylase CYP27A1)
Localisation: microsome (CYP2R1)
pH optimum: 7.4 (assay at)
Temperature optimum: 37 °C (assay at)
Cloning: functional recombinant expression of human CYP2R1 in Saccharomyces cerevisiae
Names used: CYP2R1

De Toni, L.; De Filippis, V.; Tescari, S.; Ferigo, M.; Ferlin, A.; Scattolini, V.; Avogaro, A.; Vettor, R.; Foresta, C. Uncarboxylated osteocalcin stimulates 25-hydroxy vitamin D production in Leydig cell line through a GPRC6a-dependent pathway (2014), Endocrinology, 155, 4266-4274.
Organisms: Mus musculus
Protein: Cyp2r1 (Q6VVW9)
Function: metabolism (the cross talk from the bone to the testis of the vitamin D 25-hydroxylase CYP2R1 involves osteocalcin, which is produced by the osteoblasts and stimulates the production of testosterone by the Leydig cells through its putative receptor GPRC6A, a cation-sensing G-protein-coupled receptor. Action of osteocalcin on CYP2R1 expression and 25-hydroxyvitamin D production in a mouse Leydig cell line MA-10)
Expression: up-regulated (the luteinizing hormone induces the enzyme. MA-10 cell stimulation with either human chorionic gonadotropin or uncarboxylated-osteocalcin increases CYP2R1 protein expression in a dose-dependent manner and, in turn, increases the release of 25-hydroxy-vitamin D in culture medium. Osteocalcin, in particular uncarboxylated osteocalcin, stimulates 25-hydroxylation of vitamin D in Leydig cells through a direct effect on the expression of the main actor in the 25-hydroxylase activity of vitamin D, the CYP2R1 protein)
Source tissue: Leydig cell; MA-10 cell
pH optimum: 7.4 (assay at)
Temperature optimum: 37 °C (assay at)
Names used: CYP2R1; vitamin D 25-hydroxylase

Sundaram, K.; Sambandam, Y.; Tsuruga, E.; Wagner, C.L.; Reddy, S.V. 1alpha,25-dihydroxyvitamin D3 modulates CYP2R1 gene expression in human oral squamous cell carcinoma tumor cells (2014), Horm. Cancer, 5, 90-97.
Organisms: Homo sapiens
Protein: CYP2R1 (Q6VVX0) (gene CYP2R1)
Natural substrates and products: calciol + O2 + [reduced NADPH-hemoprotein reductase] -> calcidiol + [oxidized NADPH-hemoprotein reductase] + H2O (enzyme CYP2R1 hydroxylates vitamin D3 at position C-25 position)
Cofactors: heme; NADPH
Function: physiological function (the microsomal vitamin D 25-hydroxylase plays an important role in converting dietary vitamin D to active metabolite, 25-(OH)D3. 1,25(OH)2D3 regulates CYP2R1 gene expression in oral squamous cell carcinoma tumor cells)
Expression: up-regulated (1alpha,25-dihydroxyvitamin D3 increases CYP2R1 gene and and vitamin D receptor mRNA expression in human oral squamous cell carcinoma tumor cells. JNK inhibitor suppresses 1,25 (OH)2D3 stimulation of hCYP2R1 gene promoter activity compared to unstimulated cells)
Localisation: microsome
Source tissue: oral squamous cell carcinoma cell (high levels of CYP2R1 expression compared to healthy adjacent tissue); SCC-1 cell; SCC-11B cell; SCC-14A cell
Cloning: gene CYP2R1, real-time RT-PCR enzyme expression analysis, transient expression of hCYP2R1 promoter (-2 kb)-luciferase reporter plasmid, stimulation with 1,25(OH)2D3 causes a 4.3fold increase in promoter activity. In addition, 1,25-(OH)2D3 significantly increased c-Fos, p-c-Jun expression, and c-Jun N-terminal kinase activity in these cells. AP-1 is a downstream effector of 1,25(OH)2D3 signaling to modulate CYP2R1 gene expression in OSCC tumor cells
Application: medicine (vitamin D analogus can be potential therapeutic agents to control oral squamous cell carcinoma tumor cell tumor progression)
Names used: CYP2R1; cytochrome P450 2R1; vitamin D 25-hydroxylase

Zhu, J.G.; Ochalek, J.T.; Kaufmann, M.; Jones, G.; Deluca, H.F. CYP2R1 is a major, but not exclusive, contributor to 25-hydroxyvitamin D production in vivo (2013), Proc. Natl. Acad. Sci. USA, 110, 15650-15655.
Organisms: Mus musculus, Mus musculus C57BL/6
Protein: Cyp2r1 (Q6VVW9) [Mus musculus, Mus musculus C57BL/6]
Natural substrates and products: calciol + O2 + [reduced NADPH-hemoprotein reductase] -> calcidiol + [oxidized NADPH-hemoprotein reductase] + H2O [Mus musculus, Mus musculus C57BL/6]
Cofactors: heme [Mus musculus]; NADPH [Mus musculus]
Function: malfunction (enzyme-deficient Cyp2r1-/- mice show greater than 50% reduction in serum 25-hydroxyvitamin D3 level, while the 1alpha,25-dihydroxyvitamin D3 level in the serum remains unchanged. A double knockout of Cyp2r1 and Cyp27a1, the enzyme responsible for the 1alpha-hydroxylation step, maintain a similar circulating level of 25-hydroxyvitamin D3 and 1alpha,25-dihydroxyvitamin D3) [Mus musculus]; physiological function (CYP2R1 is a major, but not exclusive, contributor to 25-hydroxyvitamin D production in vivo. A second enzyme is another contributor to this important step in vitamin D activation) [Mus musculus]
Source tissue: liver [Mus musculus]; quantitative real-time PCR enzyme expression analysis, no or low expression in kidney and ovaries [Mus musculus]; testis [Mus musculus]
Variants: construction of null mutant enzyme-deficient Cyp2r1-/- mice, that show greater than 50% reduction in serum 25-hydroxyvitamin D3 level, while the 1alpha,25-dihydroxyvitamin D3 level in the serum remains unchanged. A double knockout of Cyp2r1 and Cyp27a1, the enzyme responsible for the 1alpha-hydroxylation step, maintain a similar circulating level of 25-hydroxyvitamin D3 and 1alpha,25-dihydroxyvitamin D3 [Mus musculus]
Temperature optimum: 37 °C (assay at) [Mus musculus]
Cloning: gene CYP2R1, quantitative real-time PCR enzyme expression analysis [Mus musculus]
Names used: CYP2R1 [Mus musculus]; vitamin D 25-hydroxylase [Mus musculus]

Ahn, J.; Yu, K.; Stolzenberg-Solomon, R.; Simon, K.C.; McCullough, M.L.; Gallicchio, L.; Jacobs, E.J.; Ascherio, A.; Helzlsouer, K.; Jacobs, K.B.; Li, Q.; Weinstein, S.J.; Purdue, M.; Virtamo, J.; Horst, R.; Wheeler, W.; Chanock, S.; Hunter, D.J.; Hayes, R.B.; Kraft, P.; Albanes, D. Genome-wide association study of circulating vitamin D levels (2010), Hum. Mol. Genet., 19, 2739-2745 .
Organisms: Homo sapiens
Protein: CYP2R1 (Q6VVX0)
Natural substrates and products: calciol + O2 + [reduced NADPH-hemoprotein reductase] -> calcidiol + [oxidized NADPH-hemoprotein reductase] + H2O (the microsomal enzyme CYP2R1 catalyzes C-25 hydroxylation of vitamin D3 to an active vitamin D receptor ligand in the liver and other organs)
Substrates and products: calciol + O2 + [reduced NADPH-hemoprotein reductase] -> calcidiol + [oxidized NADPH-hemoprotein reductase] + H2O (calciol i.e. cholecalciferol i.e. vitamin D3. Calcidiol i.e. 25-hydroxyvitamin D3)
Function: metabolism (the microsomal enzyme CYP2R1 catalyzes C-25 hydroxylation of vitamin D3 to an active vitamin D receptor ligand in the liver and other organs)
Localisation: microsome
Source tissue: liver
Names used: CYP2R1; vitamin D 25-hydroxylase